Reaction: NAD+ + Phenyllactate <-> NADH + H+ + Phenylpyruvate (SABIO-RK)
Pathways: Biosynthesis of secondary metabolites; Metabolic pathways; Phenylalanine metabolism; Tropane, piperidine and pyridine alkaloid biosynthesis
KEGG Reaction: R01370
MetaNetX Reaction: MNXR151467
Rhea Reaction: 38353
MetaCyc Reaction: RXN-10816

Bos taurus: diiodophenylpyruvate reductase (EC 1.1.1.96).
  H+ + Phenylpyruvate + NADH => NAD+ + Phenyllactate; rate law Michaelis-Menten; pH 6.5, 22 °C; concentration(NADH) 0.00016 M, concentration(Phenylpyruvate) 0 to 0.00033 M, Km(Phenylpyruvate) 0.0048 M
Clostridium sporogenes: With NAD(+) or NADP(+) as acceptor (EC 1.1.1), fldH (G9EZR6). Source: The involvement of coenzyme A esters in the dehydration of (R)-phenyllactate to (E)-cinnamate by Clostridium sporogenes (PMID 10849007).
  NADH + H+ + Phenylpyruvate => Phenyllactate + NAD+; pH 8, 20 °C; concentration(NADH) 0.0001 M, concentration(Phenylpyruvate) 0.0001 M, Km(Phenylpyruvate) 2e-05 M, Km(NADH) 1e-05 M
Geobacillus stearothermophilus: L-lactate dehydrogenase (EC 1.1.1.27).
  H+ + NADH + Phenylpyruvate => NAD+ + Phenyllactate; rate law Substrate inhibition; recombinant; pH 6, 25 °C; concentration(Fructose 1,6-bisphosphate) 0.005 M, kcat 39.5 s^-1, Km(Phenylpyruvate) 0.000775 M, concentration(NADH) 0.0002 M, kcat/Km(Phenylpyruvate) 5.1e+04 M^-1 s^-1, concentration(Phenylpyruvate) 1e-06 to 0.01 M, Ki(Phenylpyruvate) 0.0066 M
Geobacillus stearothermophilus: L-lactate dehydrogenase (EC 1.1.1.27), ldh (P00344). Source: Improved specificity toward substrates with positively charged side chains by site-directed mutagenesis of the L-lactate dehydrogenase of Bacillus stearothermophilus (PMID 7703235).
  NADH + Phenylpyruvate + H+ => NAD+ + Phenyllactate; concentration(NADH) 0.0002 M, Km(Phenylpyruvate) 0.0015 ± 0.0002 M, kcat 46 ± 2 s^-1, concentration(Phenylpyruvate) 0.0003 to 0.0075 M, kcat/Km(Phenylpyruvate) 3.1e+04 M^-1 s^-1
  NADH + Phenylpyruvate + H+ => NAD+ + Phenyllactate; concentration(Phenylpyruvate) 0.00042 to 0.0105 M, Km(Phenylpyruvate) 0.0021 ± 0.0002 M, concentration(NADH) 0.0002 M, kcat 78 ± 3 s^-1, kcat/Km(Phenylpyruvate) 3.7e+04 M^-1 s^-1
Geobacillus stearothermophilus: L-lactate dehydrogenase (EC 1.1.1.27), ldh (P00344). Source: Threonine 246 at the active site of the L-lactate dehydrogenase of Bacillus stearothermophilus is important for catalysis but not for substrate binding (PMID 8251493).
  NADH + H+ + Phenylpyruvate => NAD+ + Phenyllactate; recombinant; pH 6, 25 °C; kcat/Km(Phenylpyruvate) 1e+05 M^-1 s^-1, concentration(NADH) 0.0002 M, Km(Phenylpyruvate) 0.00074 M, kcat 75 s^-1
  Phenylpyruvate + NADH + H+ => Phenyllactate + NAD+; kcat/Km(Phenylpyruvate) 1000 M^-1 s^-1, Km(Phenylpyruvate) 0.0027 M, kcat 2.7 s^-1, concentration(NADH) 0.0002 M
  Phenylpyruvate + H+ + NADH => Phenyllactate + NAD+; Km(Phenylpyruvate) 0.0046 M, kcat 0.18 s^-1, concentration(NADH) 0.0002 M, kcat/Km(Phenylpyruvate) 39 M^-1 s^-1
Lactobacillus confusus: With NAD(+) or NADP(+) as acceptor (EC 1.1.1), P14295. Source: Modified substrate specificity of L-hydroxyisocaproate dehydrogenase derived from structure-based protein engineering (PMID 9153075).
  H+ + NADH + Phenylpyruvate => NAD+ + Phenyllactate; rate law Michaelis-Menten; pH 7, 30 °C; concentration(Phenylpyruvate) 2e-06 to 0.02 M, concentration(NADH) 0.00024 M, kcat/Km(Phenylpyruvate) 2.81e+08 M^-1 s^-1, kcat 7300 s^-1
  Phenylpyruvate + H+ + NADH => NAD+ + Phenyllactate
  H+ + Phenylpyruvate + NADH => NAD+ + Phenyllactate
  H+ + NADH + Phenylpyruvate => Phenyllactate + NAD+
  H+ + NADH + Phenylpyruvate => NAD+ + Phenyllactate
  NADH + H+ + Phenylpyruvate => Phenyllactate + NAD+
  NADH + H+ + Phenylpyruvate => NAD+ + Phenyllactate
  NADH + Phenylpyruvate + H+ => Phenyllactate + NAD+
  Phenylpyruvate + H+ + NADH => Phenyllactate + NAD+
Lactobacillus delbrueckii subsp. bulgaricus: With NAD(+) or NADP(+) as acceptor (EC 1.1.1), hdhA (Q48534). Source: NAD(+)-dependent D-2-hydroxyisocaproate dehydrogenase of Lactobacillus delbrueckii subsp. bulgaricus. Gene cloning and enzyme characterization (PMID 7925358).
  Phenylpyruvate + NADH + H+ => Phenyllactate + NAD+; recombinant; pH 7.5, 25 °C; concentration(NADH) 0.0002 M, kcat 20 s^-1, kcat/Km(Phenylpyruvate) 6.5e+05 M^-1 s^-1, Km(Phenylpyruvate) 3.1e-05 M
Lactobacillus delbrueckii subsp. bulgaricus: D-lactate dehydrogenase (EC 1.1.1.28), ldhA (P26297). Source: Primary structure, physicochemical properties, and chemical modification of NAD(+)-dependent D-lactate dehydrogenase. Evidence for the presence of Arg-235, His-303, Tyr-101, and Trp-19 at or near the active site (PMID 1569100).
  H+ + Phenylpyruvate + NADH => NAD+ + Phenyllactate; pH 7.5, 25 °C; kcat 15 s^-1, kcat/Km(Phenylpyruvate) 1500 M^-1 s^-1, Km(Phenylpyruvate) 0.1 M, concentration(NADH) 0.0002 M
Lactobacillus pentosus: D-lactate dehydrogenase (EC 1.1.1.28), P26298. Source: D-lactate dehydrogenase is a member of the D-isomer-specific 2-hydroxyacid dehydrogenase family. Cloning, sequencing, and expression in Escherichia coli of the D-lactate dehydrogenase gene of Lactobacillus plantarum (PMID 1840590).
  NADH + Phenylpyruvate + H+ => NAD+ + Phenyllactate; recombinant; pH 7, 30 °C; Vmax 0.004693 mol s^-1 g^-1, concentration(NADH) 0.00012 M, Km(Phenylpyruvate) 0.02 M
Lactobacillus plantarum: D-lactate dehydrogenase (EC 1.1.1.28), ldhD (Q88VJ2). Source: Essential role of arginine 235 in the substrate-binding of Lactobacillus plantarum D-lactate dehydrogenase (PMID 7961609).
  H+ + Phenylpyruvate + NADH => NAD+ + Phenyllactate; rate law Michaelis-Menten; recombinant; pH 6, 30 °C; kcat 750 s^-1, kcat/Km(Phenylpyruvate) 6.3e+04 M^-1 s^-1, Km(Phenylpyruvate) 0.012 M, concentration(NADH) 0.0001 M